A compound

Properties
* Formula: C12H5Cl3O2
* Exact mass: 285.9355
* Mol weight: 287.52

The compound described above: 8-Hydroxy-3,4,6-trichlorodibenzofuran
KEGG compound C15238
Also called: 4,6,7-Trichloro-2-dibenzofuranol

Cross-references
* PubChem: 17396235
* ChEBI: 79740
* NIKKAJI: J2.791.371G
